MNXR171352: reaction in the MetaNetX namespace

Reaction: alpha-maltotriose + O2 = H2O2 + D-maltotriono-1,5-lactone
Mass and charge balanced.
Compounds:
- alpha-maltotriose (MNXM1104527; chebi:27931), C18H32O16, charge 0, SMILES OC[C@H]1O[C@H](O[C@H]2[C@H](O)[C@@H](O)[C@@H](O[C@H]3[C@H](O)[C@@H](O)[C@@H](O)O[C@@H]3CO)O[C@@H]2CO)[C@H](O)[C@@H](O)[C@@H]1O
- O2 (MNXM735438; chebi:15379), O2, charge 0, SMILES O=O
- H2O2 (MNXM732620; chebi:16240), H2O2, charge 0, SMILES [H]OO[H]
- D-maltotriono-1,5-lactone (MNXM747016; chebi:143184), C18H30O16, charge 0, SMILES O=C1O[C@H](CO)[C@@H](O[C@H]2O[C@H](CO)[C@@H](O[C@H]3O[C@H](CO)[C@@H](O)[C@H](O)[C@H]3O)[C@H](O)[C@H]2O)[C@H](O)[C@H]1O

The same reaction in each source database:
- Rhea 59672: D-maltotriose + O2 = D-maltotriono-1,5-lactone + H2O2
